L-proline-mediated differentiation of mESCs to EPL cells
Modeling Mammalian Commitment to the Neural Lineage Using Embryos and Embryonic Stem Cells. Rachel A. Shparberg, et al. Front Physiol. 2019;10:705. PMC6637848, Figure 9

Model of L-proline-mediated differentiation of mESCs to EPL cells. L-Pro enters the cell via the SNAT2 transporter () where it (A) acts on various signaling pathways including the amino acid-sensing signaling mTOR pathway, ERK and P38 pathways to induce differentiation (; ; ). (B) L-Pro is metabolized to pyrroline-5-carboxylate (P5C) by proline oxidase (POX) via the proline cycle in the mitochondria. P5C can then be converted to glutamate (Glu) by P5C dehydrogenase (P5CD). Glu is further converted to alpha-ketoglutarate, which enters the TCA cycle with subsequent production of ATP via oxidative phosphorylation (OxPhos). Glu can also be converted to L-Pro via the sequential actions of P5C synthase (P5CS) and P5C reductase (P5CR). This conversion produces NADP+, which is required to stimulate the pentose phosphate pathway (PPP) in the cytoplasm of the cell (; ). The PPP is required to generate the ribose components needed for DNA and RNA synthesis and is coupled with aerobic glycolysis to generate ATP in highly proliferative cells such as ESCs and cancer cells (). Stimulation of the PPP and glycolysis in the presence of L-Pro () may stimulate the differentiation of mESCs to EPL cells and support the increased proliferation rates observed in EPL cells. (C) When mESCs are starved of L-Pro, the amino acid response (AAR) pathway is activated to control L-Pro production and uptake into the cell. Free prolyl-tRNA (i.e., not loaded with L-Pro) binds to General Control Non-Depressible-2 (Gcn2) kinase which phosphorylates Eukaryotic Initiation Factor-2 (eIF2), resulting in Activating Transcription Factor-4 (Atf4) regulating the expression of genes involved in L-Pro transport and metabolism. The net result of this autoregulatory loop is self-limiting concentrations of L-Pro resulting in mESC self-renewal (). When L-Pro is added exogenously, this pathway is overwhelmed triggering differentiation.

Automatic matches of the figure's words to Homo sapiens gene names (unchecked): MTOR, MT-TA, EIF2A, ATF4
